MNXR186245: reaction in the MetaNetX namespace

Reaction: 2-oxopent-4-enoate + H(+) + acetate = 2-hydroxy-5-methyl-6-oxohexa-2,4-dienoate + H2O
Mass and charge balanced.
Compounds:
- 2-oxopent-4-enoate (MNXM1364411; chebi:11641), C5H5O3, charge -1, SMILES C=CCC(=O)C(=O)[O-]
- H(+) (MNXM1; mnx:PROTON), H, charge 1, SMILES [H+]
- acetate (MNXM26; chebi:30089), C2H3O2, charge -1, SMILES CC(=O)[O-]
- 2-hydroxy-5-methyl-6-oxohexa-2,4-dienoate (MNXM1370837; seedM:cpd25418), C7H7O4, charge -1, SMILES CC(C=O)C=CC(=O)C(=O)[O-]
- H2O (WATER; mnx:WATER), H2O, charge 0, SMILES [H]O[H]

The same reaction in each source database:
- ModelSEED rxn45338: H2O + 2-hydroxy-5-methyl-6-oxohexa-2,4-dienoate = Acetate + H+ + (2Z)-2-hydroxypenta-2,4-dienoate
